7,8-dihydroneopterin triphosphate biosynthesis in Histophilus somni (strain 129Pt) (Haemophilus somnus)

Class: Cofactor biosynthesis

Sub-pathway: 7,8-dihydroneopterin triphosphate from GTP
Step 1 of 1: GTP cyclohydrolase 1, gene folE (HS_0910), UniProt Q0I3F6, EC 3.5.4.16
  GTP + H2O = 7,8-dihydroneopterin 3'-triphosphate + formate + H(+) [RHEA:17473]
  Evidence for the pathway: by sequence model
